# donor:hydrogen-peroxide oxidoreductase
KEGG reaction R03532

Equation:
Reduced acceptor + Hydrogen peroxide <=> Acceptor + 2 H2O

Compounds:
- H2O (C00001, H2O)
- Hydrogen peroxide (C00027, H2O2)
- Acceptor (C00028)
- Reduced acceptor (C00030)

Enzymes:
- catalase-peroxidase (EC 1.11.1.21)
- peroxidase (EC 1.11.1.7)

Cross-references:
- RHEA: 30278
